SynGO synapse annotation of Adra2a
Organism: Rattus norvegicus
Type: Gene Ontology causal activity model
Rationale: Pre-embedding immuno-peroxidase labelling for electron microscopy indicates the presence of Alpha2A Adrenergic receptor (Alpha2A-AR) immunoreactivity in a large percentage of axons and axon terminals in the hippocampus (Fig. 5, 8, 9). The majority of the labelled synapses were asymmetric (Fig. 5B, E), but presynaptic immunoreactivity was also found in some symmetric terminals that were contacting somata or dendritic shafts (for example Fig. 5A). Alpha2A-AR immunoreactivity was found near the presynaptic membrane (Fig. 5A,D), but the peroxidase reaction product was also present throughout the presynaptic terminal associated with synaptic vesicles. Preabsorption of the antibody with the peptide completely abolishes immunostaining (Fig. 1C).. Experimental description: Fourteen adult male Sprague-Dawley rats (250-300 g;Hilltop Labs, Scottdale, PA) were used in the study.

Annotated activities:
1. activity of Adra2a [electron microscopy, immunodetection assay: PMID 9596526]
   occurs in: presynaptic active zone membrane (part of glutamatergic synapse (part of hippocampal formation)) [PMID 9596526]

2. activity of Adra2a [electron microscopy, immunodetection assay: PMID 9596526]
   occurs in: presynaptic active zone membrane (part of GABA-ergic synapse (part of hippocampal formation)) [PMID 9596526]

Gene products: Adra2a